Automatic matches of the figure's words to Homo sapiens gene names (unchecked): EXO1, DNA2, RAD51

Caption: Recent studies characterize a two-step mechanism for the processing of double-strand breaks (DSBs) at the 5′ ends to expose the 3′ single-stranded DNA (ssDNA) overhangs. Depending upon the cell-cycle phase and the type of DNA lesion, a DSB is processed by either the nonhomologous end joining pathway or the homologous recombination pathway. The names of the human homologs of the yeast proteins depicted are indicated in magenta. Following a DSB, the MRX/MRN complex is loaded onto the DNA ends at the break site. If cells are in the G1 phase of the cell cycle, nonhomologous end joining is used to repair the break. If the cells are in S/G2 phases, phosphorylation of Sae2/CtIP by cyclin-dependent kinases (CDKs) favors homologous recombination-mediated repair. During the first step of the homologous recombination repair pathway, the initial resection of the DSB is promoted by MRX/MRN and Sae2/CtIP, resulting in 50–100 nucleotide ssDNA 3′ overhangs. In the second step, these fragments can serve as templates for long-range DNA end resection. This processive reaction can occur by two independent mechanisms: one that utilizes Sgs1/BLM and Dna2 (left) and the other using Exo1/hEXO1 (right). Following resection, the exposed ssDNA is coated by replication protein A (RPA), which recruits the Rad52 epistasis group of proteins (Rad52, Rad55, Rad57, Rad59, Rad54, Rdh54) to enable Rad51 filament formation. The DNA ends can be repaired using different mechanisms, such as single-strand annealing, break-induced replication, or gene conversion. DSB repair using the homologous chromosome is depicted here. After the search for homology, a joint DNA structure is formed. The resulting double Holliday junctions are then resolved and the lost bases are restored at the break site. The resolution of the junctions by the Sgs1-Top3-Rmi1/BLM-TOP3α-RMI1 (BLAP75) complex depicted here leads to a non-crossover product of DSB repair by homologous recombination.
Paper: At Loose Ends: Resecting a Double-Strand Break. Kara A. Bernstein, et al. Cell. ;137(5):807-810. PMC3977653, F1
Pathway figure: At Loose Ends: Resecting a Double-Strand Break
